SynGO synapse annotation of Grin3a
GO-CAM causal activity model. Organism: Mus musculus.
Rationale: Figure 3: immunogold EM shows GluN3A (GRIN3A) is localized to postsynaptic density membranes in the basolateral amygdala. Quantification of the observed subcellular distribution showed 40% of particles was found at the PSD, 54% at non-synaptic plasma membranes and 6% at non-synaptic intracellular sites.. Experimental description: M&M: "Immunoelectron microscopy Immunohistochemical reactions were carried out using the post-embedding immunogold technique. Briefly, ultrathin sections 80 nm thick from Lowicryl-embedded blocks of BLA from P21-P30 mice were ..." anti-GluN3A antibody (Pr. Masahiko Watanabe). The specificity of the anti-GluN3A antibody was previously assessed by the absence of signal in samples from GluN3A KO mice (Marco et al., 2013; Otsu et al., 2019).

Annotated activities:
1. activity of Grin3a [PMID 35700736]
   occurs in: postsynaptic density membrane (part of amygdala) [PMID 35700736]

Gene products: Grin3a